hsa-miR-24-3p
Homo sapiens, miRTarBase

Content: experimentally tested microRNA to target interactions; genes are those of the organism named

Repressed targets with strong evidence (94):
- MLEC (malectin): Reporter assay;Western blot;Other; PMID 19748357
- ABCB9 (ATP binding cassette subfamily B member 9): Luciferase reporter assay, qRT-PCR, Western blot; PMID 27895747
- E2F2 (E2F transcription factor 2): Luciferase reporter assay, Microarray, qRT-PCR, Western blot, Western blot;qRT-PCR;Microarray;Other (site GUGGGUGCUCUGGGCUGAACCA, GACGGAGGAGACUUGACUAGGU); PMID 19748357
- CDK1 (cyclin dependent kinase 1): Microarray, Reporter assay;Western blot;qRT-PCR;Microarray;Other; PMID 19748357
- FGF11 (fibroblast growth factor 11): Luciferase reporter assay, Microarray, qRT-PCR, Western blot; PMID 27538493
- MYC (MYC proto-oncogene, bHLH transcription factor): Luciferase reporter assay, Microarray, qRT-PCR, Western blot, Reporter assay;qRT-PCR;Microarray;Other (site UGUUUCUCUGUAAAUAUUGCCA, UGAAUGUCUGUACACAUUUGGA); Immunohistochemistry, In situ hybridization, Luciferase reporter assay, qRT-PCR, Western blot (site uggcaaauauaucauugagccaa); PMID 19748357, 26159387
- CARD10 (caspase recruitment domain family member 10): Luciferase reporter assay, qRT-PCR, Western blot (site cugggcccucccacccugagccu, cugggcccucccaccgacucggu); PMID 26252200
- FZD5 (frizzled class receptor 5): Luciferase reporter assay, Western blotting, qRT-PCR, Immunoprecipitaion (IP) (site uuGUCUCUGUUCUCACCUCUGCu); PMID 37575527
- SP1 (Sp1 transcription factor): Luciferase reporter assay (site CUUAUUUCCCUAUGGCUGAGCCU); Immunocytochemistry, Luciferase reporter assay, qRT-PCR, Western blot; PMID 26922862, 25920448
- ZNF217 (zinc finger protein 217): Luciferase reporter assay (site uuuccuguucacaagcugagcca, uuuccuguucacaacacacgugg); PMID 22815235
- MXI1 (MAX interactor 1, dimerization protein): Luciferase reporter assay, qRT-PCR, Western blot (site UUAGCAGGCCAAGGUCUGAGCCA, UUAGCAGGCCAAGGUGACUCGGA); PMID 23254855
- DHFR (dihydrofolate reductase): Western blot, Luciferase reporter assay (site CUUCUCCAAGACCCCAACUGAGUCC); real time qRT-PCR, Western blot, Luciferase reporter assay, Microarray, Other; PMID 17686970, 20041160
- CDK4 (cyclin dependent kinase 4): Luciferase reporter assay, Microarray, qRT-PCR, Western blot, Reporter assay;Western blot;qRT-PCR;Other (site CUUUGCCUUUAUCUCUGAGGCU, GAUAGGGAUGAUCUGACUCGGU); PMID 19748357
- DYRK2 (dual specificity tyrosine phosphorylation regulated kinase 2): Luciferase reporter assay (site AAAGAUACGACAUUGCUGAGCCU); PMID 22894925
- INSIG1 (insulin induced gene 1): Immunofluorescence, qRT-PCR, Western blot; PMID 24677249
- FAF1 (Fas associated factor 1): Luciferase reporter assay, Western blot (site gcaagcccugccuccugagcca, uuguuucuuaucugaguca); PMID 20195546
- IFNG (interferon gamma): qRT-PCR, Luciferase reporter assay, Western blot (site CTGAGCCA); PMID 24704866
- S100A8 (S100 calcium binding protein A8): Luciferase reporter assay, Western blot (site GAGUUACUG.GGCCCAG..AGGCUGGGCCC, GAGUUACUG.GAAAAGG..AGGCUGGGCCC); PMID 22139384
- BPNT1 (3'(2'), 5'-bisphosphate nucleotidase 1): Luciferase reporter assay, Western blotting, qRT-PCR (site CUGGGAUUACAGGUGUGAGCC); PMID 34652259
- ACVR1B (activin A receptor type 1B): Western blot, Luciferase reporter assay, Reporter assay;Other (site CUCUCACAGGCAGCUCUGAGCCG, UUAGUGUCAGCCGUGGGAAAUGAGCCA); Western blot, Luciferase reporter assay, Other, Reporter assay;Other, PAR-CLIP; PMID 17906079, 20029422
- CHEK1 (checkpoint kinase 1): Reporter assay;Western blot;qRT-PCR;Other; PMID 19748357
- PAK4 (p21 (RAC1) activated kinase 4): Luciferase reporter assay (site UGGCUCAG); PMID 23071155
- H2AX (H2A.X variant histone): Reporter assay;Western blot;qRT-PCR; Luciferase reporter assay, Western blot; GFP reporter assay, Immunoprecipitaion, LacZ reporter assay, Luciferase reporter assay; PMID 19377482, 24854275, 28386126
- TMED7 (transmembrane p24 trafficking protein 7): Western blot; PMID 19748357
- PCNA (proliferating cell nuclear antigen): Reporter assay;Western blot;qRT-PCR; PMID 19748357
- TRIB3 (tribbles pseudokinase 3): qRT-PCR, Western blot (site UCUCCUGCCUCUGAACUGAGCCA); PMID 20019669
- BRCA1 (BRCA1 DNA repair associated): Luciferase reporter assay, Microarray, qRT-PCR, Western blot (site AGGUGGAGGUUGCAGUGAGCCA, AGGUGGAGGUUGCAGCCUUAGCA); Reporter assay;Western blot;qRT-PCR; PMID 19748357, 20018894
- NDST1 (N-deacetylase and N-sulfotransferase 1): Luciferase reporter assay, qRT-PCR, Western blot; PMID 23884416
- CCNA2 (cyclin A2): Luciferase reporter assay, Microarray, qRT-PCR, Western blot, Reporter assay;Western blot;qRT-PCR;Other (site AUCAAUUUGCUGACUUGGGCAU, AACAAGGACGACUCGACUCGAU); PMID 19748357
- GAD1 (glutamate decarboxylase 1): Luciferase reporter assay, Western blotting (site AUUUUCGUGCAUUUGUGAGCCAA); PMID 36814556
- MAP3K9 (mitogen-activated protein kinase kinase kinase 9): Luciferase reporter assay, Microarray; PMID 24234653
- COPS5 (COP9 signalosome subunit 5): Luciferase reporter assay (site AUCCUGU--AAUAAAGCUC, UUGUUCCCGUGGUGCGGAGGGUCAA); PMID 27157611
- BCL2L11 (BCL2 like 11): Western blot; Luciferase reporter assay, qRT-PCR, Western blot (site 5'CCCCUGCAGUGGAAACUGAGCCA3', 5'CAUAUUACUUAUCAACUGAGCCA3'); PMID 18308931, 26758252
- HNF4A (hepatocyte nuclear factor 4 alpha): Luciferase reporter assay, qRT-PCR, Western blot (site CCTGTCATGGTGTCCAGACAGAGCCCT, GACATTCCAAAGAACAGCCTGAGCCAA); ELISA, Flow, Immunohistochemistry, Immunoprecipitaion, In situ hybridization, Luciferase reporter assay, Microarray, qRT-PCR, Western blot; PMID 20018894, 22153071
- MAPK14 (mitogen-activated protein kinase 14): Luciferase reporter assay, Reporter assay;Other (site ctgctgaagttctgagcc); Luciferase reporter assay, Western blotting, qRT-PCR, Immunohistochemistry (IHC), Immunofluorescence (site CUGCUGAAGUUCUGAGCC); PMID 15131085, 33400013
- ATG4A (autophagy related 4A cysteine peptidase): Luciferase reporter assay, qRT-PCR, Western blot; PMID 25426560
- FBXW7 (F-box and WD repeat domain containing 7): Luciferase reporter assay, qRT-PCR, Western blot; PMID 27350307
- SLC6A4 (solute carrier family 6 member 4): Luciferase reporter assay, qRT-PCR, Western blot; PMID 26631964
- TMEM92 (transmembrane protein 92): qRT-PCR, Microarray, Western blot; PMID 25422915
- EIF2S3 (eukaryotic translation initiation factor 2 subunit gamma): Luciferase reporter assay, Microarray; PMID 24234653
- IL4 (interleukin 4): Luciferase reporter assay; PMID 26834155
- NCAN (neurocan): Luciferase reporter assay, qRT-PCR, Western blot (site AAGAAAUGUGUUAACUGAGCCU, AAGAAAUGUGUUAAGGCUUAGU); PMID 27349868
- PTPRF (protein tyrosine phosphatase receptor type F): Luciferase reporter assay (site cccgagctcctaccgctcccctctcctccgccac-, cccacgcgtggattcgcgaaaggaaaaatcagag-); PMID 23418360
- GATA3 (GATA binding protein 3): Luciferase reporter assay; PMID 26834155
- MAFB (MAF bZIP transcription factor B): Luciferase reporter assay, Microarray, qRT-PCR, Western blot; PMID 23174883
- CDKN1B (cyclin dependent kinase inhibitor 1B): Luciferase reporter assay, qRT-PCR, Western blot; Flow, Luciferase reporter assay, qRT-PCR, Western blot (site AAAGGUUGCAUACUGAGCCA); Luciferase reporter assay (site CUGAGCCA, CTGTACCA); Luciferase reporter assay, qRT-PCR, Western blot (site UUAAAAGGUUGCAUA-CUGAGCCA); PMID 20816961, 23553486, 26847530, 26044523
- TGFB1 (transforming growth factor beta 1): Luciferase reporter assay, Microarray, qRT-PCR, Western blot; PMID 20945401
- WNT4 (Wnt family member 4): Luciferase reporter assay; PMID 23027131
- MT1M (metallothionein 1M): Luciferase reporter assay, qRT-PCR, Western blot; PMID 27650047
- PIK3R3 (phosphoinositide-3-kinase regulatory subunit 3): Flow cytometry, Luciferase reporter assay, qRT-PCR, Western blotting (site AGAGUCCAGCUGCCU); PMID 33142041
- XIAP (X-linked inhibitor of apoptosis): qRT-PCR, Western blot, Reporter assay (site ACCGAGUCUGAUAUGUA); PMID 22733138
- CCND1 (cyclin D1): Luciferase reporter assay, Microarray, qRT-PCR, Western blot; PMID 23174883
- HMOX1 (heme oxygenase 1): Luciferase reporter assay, Western blot; PMID 24854275
- FSCN1 (fascin actin-bundling protein 1): Immunohistochemistry, Luciferase reporter assay, qRT-PCR, Western blot (site CUGAGCC, GACUCGG); PMID 26503504
- CDKN2A (cyclin dependent kinase inhibitor 2A): qRT-PCR, Western blot, Reporter assay;Other (site ACCTGGCTGAGGAGCTGGGCCA, GTTACTGGCTTCTCTTGAGTCA); PMID 18365017
- DND1 (DND microRNA-mediated repression inhibitor 1): Luciferase reporter assay, qRT-PCR, Western blot (site UGUGGGGAAGGGCAGCUGAGCCA); PMID 20816961
- MEN1 (menin 1): Luciferase reporter assay, Northern blot, qRT-PCR, Western blot (site CAGCCUAUGAGCAUCCUGAGCCC); PMID 22761894
- PRKCH (protein kinase C eta): Luciferase reporter assay, qRT-PCR, Western blot (site CUGAGCCAA, GUCACGGA); PMID 27351203
- PDGFRB (platelet derived growth factor receptor beta): Immunohistochemistry, In situ hybridization, Luciferase reporter assay, qRT-PCR, Western blot; PMID 26159387
- ST7L (suppression of tumorigenicity 7 like): Luciferase reporter assay, qRT-PCR, Western blot (site GACAAGGACGACUUGAC--UCGGU, GACAAGGACGACTTGCGGATCCG); PMID 23142218
- PRDX6 (peroxiredoxin 6): Immunohistochemistry, In situ hybridization, Luciferase reporter assay, qRT-PCR, Western blot; PMID 27743162
- REG4 (regenerating family member 4): Flow, Immunohistochemistry, Luciferase reporter assay, qRT-PCR, Western blot (site GUGUUCCAGUUCAGUAAUGGUG, GAGAUGCAGUUCAGUAAUGGUG); PMID 24886316
- PSAP (prosaposin): Luciferase reporter assay, Microarray, qRT-PCR, Western blot; PMID 24966325
- STX16 (syntaxin 16): Western blot;Other; PMID 17150773
- TACC3 (transforming acidic coiled-coil containing protein 3): Luciferase reporter assay, Microarray, qRT-PCR, Western blot; PMID 23174883
- NOTCH1 (notch receptor 1): Reporter assay; Reporter assay, Other; PMID 15131085, 17150773
- AGPAT2 (1-acylglycerol-3-phosphate O-acyltransferase 2): GFP reporter assay; PMID 23578572
- BCAR1 (BCAR1 scaffold protein, Cas family member): GFP reporter assay, Western blot; PMID 28337997
- SH3PXD2A (SH3 and PX domains 2A): Luciferase reporter assay (site UGGCUCAG GCAG); PMID 23071155
- FGFR3 (fibroblast growth factor receptor 3): Luciferase reporter assay, Microarray, qRT-PCR, Western blot; PMID 23174883
- FEN1 (flap structure-specific endonuclease 1): Luciferase reporter assay, Microarray, qRT-PCR, Western blot, Reporter assay;Western blot;qRT-PCR;Microarray;Other (site CACCUGGCAAUCAGCUGAGUUG, GACCAGGCAAACUUGACUCGGU); PMID 19748357
- NOS3 (nitric oxide synthase 3): Luciferase reporter assay, qRT-PCR, Western blot (site CUGCGAUUAUAGACGUGAGCCAC); Immunocytochemistry, Luciferase reporter assay, qRT-PCR, Western blot; PMID 23774796, 25920448
- PTPN9 (protein tyrosine phosphatase non-receptor type 9): Luciferase reporter assay (site cccgagctcctctcctacgaacctcctacc, cccacgcgtggcaaatgctcatcaaacctcccc-); PMID 23418360
- DEDD (death effector domain containing): Western blot; Flow, Luciferase reporter assay, qRT-PCR, Western blot (site CUGAGCC); PMID 20138800, 28000900
- LDHB (lactate dehydrogenase B): Luciferase reporter assay, qRT-PCR; PMID 23064179
- MAPK7 (mitogen-activated protein kinase 7): Luciferase reporter assay; PMID 27103442
- AURKB (aurora kinase B): Luciferase reporter assay, Microarray, qRT-PCR, Western blot, Reporter assay;Western blot;qRT-PCR;Other (site CGUGUGUUUGUAUGUCUGUGUA, GGACAGGGAAGAACUGACUCGU); PMID 19748357
- POLD1 (DNA polymerase delta 1, catalytic subunit): Luciferase reporter assay, Microarray, qRT-PCR, Western blot (site CUUGGCUUUCGAGUCUGAGUUU, GAUGGGGAUGGAUUGACUCGGU); PMID 19748357
- ZNRD2 (zinc ribbon domain containing 2): Luciferase reporter assay, Northern blot, qRT-PCR, Western blot; PMID 24314651
- TRIM11 (tripartite motif containing 11): Luciferase reporter assay, qRT-PCR, Western blot; PMID 27888625
- CYP11B2 (cytochrome P450 family 11 subfamily B member 2): Luciferase reporter assay, qRT-PCR (site GAGCUCGAGCAUGCCCUGAGCUC, GACGCCCUGCAGGACUCAGCCU); PMID 23836801
- MMP14 (matrix metallopeptidase 14): Luciferase reporter assay; PMID 24990232
- NCSTN (nicastrin): Luciferase reporter assay, ELISA (site gggcaUCU-CUGGGCUGAGCCu); PMID 25100943
- FURIN (furin, paired basic amino acid cleaving enzyme): Luciferase reporter assay, Microarray, qRT-PCR, Western blot; qRT-PCR, Western blot (site CAGGGCCCUGUUUUCUGAGCCC); PMID 20945401, 22260784
- TNK2 (tyrosine kinase non receptor 2): Luciferase reporter assay, qRT-PCR, Western blot; PMID 28189676
- CORO1A (coronin 1A): Western blot; PMID 20138800
- HPCA (hippocalcin): Luciferase reporter assay, Western blotting, Immunofluorescence, qRT-PCR; PMID 31486848
- TP53 (tumor protein p53): Immunohistochemistry, Luciferase reporter assay, qRT-PCR, Western blot; PMID 27780140
- LDHA (lactate dehydrogenase A): Luciferase reporter assay, qRT-PCR; PMID 23064179
- IFNR (interferon production regulator): Luciferase reporter assay, qRT-PCR (site auaUGCCUGCAAUCUGAGCCa); PMID 25030422
- JPH2 (junctophilin 2): Luciferase reporter assay (site GUUUUGGAGUGUGUCUGAGACU, ACGUGGCAUCCAAGCUGAGCCA); PMID 22891046
- DHFRP1 (dihydrofolate reductase pseudogene 1): Reporter assay; PMID 20816961
- LAMB3 (laminin subunit beta 3): Luciferase reporter assay, Western blotting, Immunohistochemistry (IHC), qRT-PCR (site CUGAGCUGCAGCUGAGCCU); PMID 32039003
- ARHGAP19 (Rho GTPase activating protein 19): Luciferase reporter assay (site GGCUCAG); PMID 23071155

Weak evidence from CLASH, PMID 23622248 (19):
RPRD2, EXOSC1, RPS7, RIF1, SNX12, RANBP1, ATP5F1B, GORASP2, DDX5, CCNG1, GCLM, EEF1A1, DCAF10, ELP1, AMPD2, BCL7A, RPS16, DEPDC1, DARS2

Weak evidence from HITS-CLIP, PMID 19536157 (12):
ACOX1 CASP10 CPT1A ESCO1 KAZALD1 LIPG LRRC10 NT5C1A PCLAF POLL RBM48 YPEL1

Weak evidence from HITS-CLIP, PMID 23313552 (15):
ADAM17, ALDH6A1, COX6B1, DBR1, EPG5, H2BC11, NUDT7, OTUD7B, PRKCA, QPCTL, SIT1, STK4, TMEM70, ZNF17, ZNF286B

Weak evidence from HITS-CLIP, PMID 23706177 (1):
GSTO2

Weak evidence from HITS-CLIP, PMID 23824327 (367):
LRRTM2, RAB11FIP1, CRY2, APOBEC3F, FAM217B, SHISA2, ZBTB16, NIPA1, SPRING1, ZNF107, KLLN, MPIG6B, ZBTB3, ZNF124, XPNPEP3, TAF8, ZNF8, LYRM4, INMT, SLC16A13, TXNDC16, APAF1, SLC71A3P, MOB1A, IGF2R,
ING1, IER5, SPPL2A, CEP57L1, HM13, S1PR2, DCAF7, CDH7, TMEM239, FOSL2, AEN, KCNE4, PARP2, TRPM6, KIF18B, GRK4, PRRG4, PIGR, XRCC2, TNFRSF13B, EPB41, PDE7A, LAX1, YES1, ACAA2,
PTDSS2, NXPE2, IGF1, AFG2A, SHROOM3, CLSTN1, MOB3A, STIL, HOOK3, RILPL1, PMPCA, STRN3, AAK1, MOCS3, PPM1D, ZKSCAN3, SNAP29, MAPKAPK5, PCNP, GJD3, DRAXIN, LEPROTL1, MYH9, SCUBE3, ASB6,
ULK2, GPR55, APPL1, NTPCR, CCL16, PCDHB11, EIF1AD, PRR11, DUSP19, NFE2L1, RBM3, TMEM192, IKZF3, CISD2, SGPL1, PDLIM5, RBBP4, TMEM216, ZNF581, GGCX, EMC7, PLEKHA2, PAFAH1B2, DNA2, SLC19A3,
GSDMA, DENND6B, OSBPL2, ZNF730, ZNF284, CDC73, OLR1, SNRPD1, REPS2, LONRF2, PLEKHS1, YME1L1, DSN1, MYPN, KCNK2, SFT2D2, AGO3, GMEB1, RBM22, STX4, SIK2, SGTB, DNAJB13, IMP4, GMPS,
COX20, SLC1A5, RFTN2, TAF1B, NFX1, CBY3, FAABTP, C17orf75, ZFYVE9, YTHDC1, BRMS1L, GTF3C6, MDM4, ALDOA, KCNK5, PRECSIT, MACF1, NOL9, POLR1B, MED28, NDUFA7, CYP51A1, WWTR1, BZW1, RBL1,
H2BC26, TOR1AIP2, ARL17B, ARSK, CRCP, PRPF6, APTX, SVIP, IFT54, GPR82, OSBPL10, NUP43, CINP, DTD2, CDKAL1, PLA2G4A, EHD2, CPSF2, ZNF70, SLC35E2B, ZMAT2, SLC1A2, ERGIC1, SSR1, RPL37A,
LRIG2, ZNF566, KIF1C, SCD5, VCPIP1, TTC9C, SS18, PI4K2B, WDR17, SYNRG, YWHAZ, RBBP9, AKAP5, ATP6V1A, IGSF6, XKR4, ERO1A, HEXA, PRR13, SUGT1, TAF1, GRWD1, TSC22D2, SAMD5, CPE,
GPC4, PCYOX1, KIAA1210, ZDHHC20, NIPAL1, ESF1, GPAT4, NAV1, WDFY2, SNX1, GREB1, CSTF1, TNFSF15, SLC33A1, HSD17B12, RASGRP3, THEM4, TRAF3IP2, DBF4, ACP6, EMP2, FANCF, OR7D2, BMP7, PDF,
TESMIN, ZNF878, MALL, EMC2, IRAK3, KIF3A, ZMYM1, PDE6B, PLEKHH1, ZNF260, HINT1, TLN1, PCDHB2, CNNM3, NARS1, CCDC122, NDRG1, PTAFR, ESYT2, PEAK3, ZNF621, TMEM41B, ATAD3C, ITGB3, APOL2,
ZC3H12B, SLU7, GATA6, SLC9A7, AKIP1, SMTNL2, SSR3, PPTC7, ZNF490, POLR3D, LIAS, GINM1, MCM9, SNTN, VPS8, NICN1, FAM241A, LINC00632, RAP2B, WIZ, COL8A1, MED17, MSANTD4, CRX, SELPLG,
ATP1B4, ZNF430, APOOL, ATL3, RAD54L2, RAET1E, ZNF451, MICOS10, HECTD3, ZSCAN22, PEX2, ZNF556, DNAJC10, FBXO36, MRO, ATP6V0A2, BAZ2B, RBMS2, DNAJC3, WDR55, PDE12, DYNLL2, DARS1, ATP6V0E1, SORD,
POPDC2, TAB1, RDH10, COXFA4P1, RABAC1, CRIPT, PACS2, FAM177A1, PGBD5, ZNF281, ZNF623, ZNF786, NECAB3, PTGIS, ANAPC16, ZBTB8B, RMDN1, POLA2, POPDC1, MBOAT1, RASSF9, ZSCAN29, DNPEP, R3HDM2, HEYL,
ANKRD9, CLEC7A, TRUB2, BLTP3B, HUS1, EXOSC2, AP5B1, MTHFD1L, TIAL1, SRRD, SPTLC3, SHOC2, MESD, SPINDOC, TFDP2, AVL9, NUDCD2, RHOF, PDE11A, POU2F3, GLRX2, C1QTNF6, PHLDA3, PAPOLA, ELP2,
ULBP3, TMEM236, TWSG1, ZKSCAN1, TCF23, SRP19, TMEM105, ZNF708, TBCCD1, TRMT9B, OSMR, EMC3, RNF24, ZFP30, ZNF783, HACD4, PRICKLE1

Weak evidence from HITS-CLIP, PMID 24906430 (3):
IDS, LIMS1, CRISPLD2

Weak evidence from HITS-CLIP, PMID 27418678 (4):
CCDC69 FPR1 KCNJ5 ZC3H15

Weak evidence from HITS-CLIP, PMID 28735896 (1):
- RASSF4 (Ras association domain family member 4)

Weak evidence from Microarray, PMID 17686970 (1):
SRRT

Weak evidence from Microarray, PMID 19296935 (2):
GGA2, C8orf33

Weak evidence from Microarray, PMID 19748357 (200):
AAMP, ABCB10, ABCE1, ACACA, ACD, ACTL6A, ADD1, ADD3, ADPGK, ADRM1, AGFG1, AGPAT3, AK3, AKAP7, ALDH5A1, ALG1, ALG5, ANPEP, AP5M1, ARHGEF18, ARHGEF7, ARL1, ATAD3A, AUNIP, BCL2L2,
BEX1, BLTP2, BTBD3, CCAR1, CCAR2, CCDC32, CCDC59, CCL2, CCNB1, CDCA7, CHD8, CHFR, CIRBP, CMTM3, COMMD9, COP1, COPS7A, CSK, CSTF3, CTCF, CTDSP1, CTDSP2, CWC27, CYP20A1, DCAF4,
DCP2, DDHD2, DHCR24, DSC2, DTL, DUS1L, EIF4G3, EIF4H, ERBB3, EXOSC8, FAH, FAM234A, FBXO34, FNTB, FOXQ1, FZD4, GLYR1, GMFB, GNPAT, GTF2E1, GTF3C2, GUCD1, GYG2, HACD3, HBQ1,
HIC2, HMGB2, HSF2, INAVA, IQCB1, JADE3, KHNYN, KLHDC3, KLHL23, KPNA6, LAMTOR3, LLGL1, LSM12, MAK16, MALSU1, MARCKSL1, MATR3, MED16, MED22, MED24, METAP2, MIDN, MIS18A, MIX23, MMS19,
MRPL27, MRPL40, MRPS22, MRPS24, MTF2, NAE1, NARF, NASP, NCBP2, NEDD4L, NEK6, NET1, NETO2, NFKBIA, NIPSNAP2, NKD1, NOP14, NOP56, NOTUM, NR0B2, NRIP1, NUBPL, OARD1, OGFR, OXSR1,
PA2G4, PACSIN3, PAF1, PCGF6, PCK2, PDLIM7, PDPK1, PHOSPHO2, PLAGL2, PLIN3, POLR2D, PPM1F, PRIM1, PRMT2IP, PROSER1, PSMD1, PSME3, PSTPIP2, PUM3, R3HDM4, RALA, RAP2C, RCE1, RHOT2, RNF144A,
RPL7L1, RRP12, S100P, SCML1, SERGEF, SLC11A2, SLC25A15, SLC29A4, SLC2A3, SLC35B2, SLC52A2, SLC5A6, SLC7A1, SLC7A2, SNRPB2, SNRPD3, STK35, STRADB, SULT2A1, SUMO3, TAF15, TBPL1, TCEA3, TDRP, THAP12,
THOP1, TM9SF3, TMEM94, TNFAIP3, TNIP2, TNPO3, TOMM22, TOMM34, TSPAN14, TUBGCP2, TYMSOS, TYW3, UBE2C, UBE3A, UGDH, UNG, UQCC1, URM1, USP10, VHL, VPS25, VPS35, VRK1, ZBED1, ZMYND19

Weak evidence from Microarray, PMID 20371350 (1):
- CMTM4 (CKLF like MARVEL transmembrane domain containing 4)

Weak evidence from Microarray, qRT-PCR, PMID 28057018 (5):
CCL3, CCL4, IL18, IL1B, TNF

Weak evidence from PAR-CLIP, PMID 20371350 (2):
- ZXDA (zinc finger X-linked duplicated A)
- LSM14A (LSM14A mRNA processing body assembly factor)

Weak evidence from PAR-CLIP, PMID 21572407 (12):
- KLF17 (KLF transcription factor 17)
- CD3D (CD3 delta subunit of T-cell receptor complex)
- KLHL15 (kelch like family member 15)
- SCAMP2 (secretory carrier membrane protein 2)
- AURKA (aurora kinase A)
- SEPHS1 (selenophosphate synthetase 1)
- GIGYF1 (GRB10 interacting GYF protein 1)
- PLIN5 (perilipin 5)
- SUMO1 (small ubiquitin like modifier 1)
- TMEM33 (transmembrane protein 33)
- LY6G5B (lymphocyte antigen 6 family member G5B)
- HDDC2 (HD domain containing 2)

Weak evidence from PAR-CLIP, PMID 22012620 (5):
SLC35D4 MRPS16 IL17REL GABRB3 ATF3

Weak evidence from PAR-CLIP, PMID 22100165 (2):
RPS6KA5, TTLL7

Weak evidence from PAR-CLIP, PMID 23446348 (2):
- UBE2K (ubiquitin conjugating enzyme E2 K)
- EIF5 (eukaryotic translation initiation factor 5)

Weak evidence from PAR-CLIP, PMID 23592263 (30):
- ABHD2 (abhydrolase domain containing 2, acylglycerol lipase)
- AMOTL2 (angiomotin like 2)
- ARHGAP39 (Rho GTPase activating protein 39)
- B3GNT2 (UDP-GlcNAc:betaGal beta-1,3-N-acetylglucosaminyltransferase 2)
- BACC1 (BPTF associated chromatin complex component 1)
- CCDC117 (coiled-coil domain containing 117)
- CLN8 (CLN8 transmembrane ER and ERGIC protein)
- CRTAP (cartilage associated protein)
- DDN (dendrin)
- DUSP7 (dual specificity phosphatase 7)
- DVL3 (dishevelled segment polarity protein 3)
- EMP1 (epithelial membrane protein 1)
- FBLIM1 (filamin binding LIM protein 1)
- GBA2 (glucosylceramidase beta 2)
- GRINA (glutamate ionotropic receptor NMDA type subunit associated protein 1)
- HNRNPA1 (heterogeneous nuclear ribonucleoprotein A1)
- MT1E (metallothionein 1E)
- NEGR1 (neuronal growth regulator 1)
- PHAX (phosphorylated adaptor for RNA export)
- SETX (senataxin)
- SRCIN1 (SRC kinase signaling inhibitor 1)
- STEAP3 (STEAP3 metalloreductase)
- STING1 (stimulator of interferon response cGAMP interactor 1)
- TAOK1 (TAO kinase 1)
- TOR2A (torsin family 2 member A)
- UCK2 (uridine-cytidine kinase 2)
- UGCG (UDP-glucose ceramide glucosyltransferase)
- YRDC (yrdC N6-threonylcarbamoyltransferase domain containing)
- ZNF875 (zinc finger protein 875)
- ZXDB (zinc finger X-linked duplicated B)

Weak evidence from PAR-CLIP, PMID 24398324 (3):
NCOA5, NHS, POGZ

Weak evidence from PAR-CLIP, PMID 26701625 (19):
- LMNB2 (lamin B2)
- SLIT3 (slit guidance ligand 3)
- TOMM40 (translocase of outer mitochondrial membrane 40)
- MAP2K7 (mitogen-activated protein kinase kinase 7)
- AMBRA1 (autophagy and beclin 1 regulator 1)
- S100A16 (S100 calcium binding protein A16)
- SETD7 (SET domain containing 7, histone lysine methyltransferase)
- BBC3 (BCL2 binding component 3)
- EREG (epiregulin)
- C8orf58 (chromosome 8 open reading frame 58)
- PKMYT1 (protein kinase, membrane associated tyrosine/threonine 1)
- ZNF516 (zinc finger protein 516)
- DBNDD1 (dysbindin domain containing 1)
- CAPN15 (calpain 15)
- LRRC58 (leucine rich repeat containing 58)
- RRAS (RAS related)
- PRSS8 (serine protease 8)
- APOBEC3C (apolipoprotein B mRNA editing enzyme catalytic subunit 3C)
- SETD5 (SET domain containing 5)

Weak evidence from PAR-CLIP, PMID 27292025 (10):
- RAB5C (RAB5C, member RAS oncogene family)
- TBC1D14 (TBC1 domain family member 14)
- FLCN (folliculin)
- MIMS2 (mitochondrial inner membrane structural 2)
- ALOX5AP (arachidonate 5-lipoxygenase activating protein)
- ZNF106 (zinc finger protein 106)
- SMYD4 (SET and MYND domain containing 4)
- MIEF2 (mitochondrial elongation factor 2)
- WASF2 (WASP family member 2)
- DCP1A (decapping mRNA 1A)

Weak evidence from Sequencing, PAR-CLIP, PMID 20371350 (2):
- SCML2 (Scm polycomb group protein like 2)
- ZNF264 (zinc finger protein 264)

Weak evidence from Sequencing, PMID 20138800 (1):
- VGLL3 (vestigial like family member 3)

Weak evidence from Sequencing, PMID 20371350 (30):
- NUP54 (nucleoporin 54)
- PIM2 (Pim-2 proto-oncogene, serine/threonine kinase)
- LAPTM4B (lysosomal protein transmembrane 4 beta)
- FKBP1B (FKBP prolyl isomerase 1B)
- PDXK (pyridoxal kinase)
- SPIN4 (spindlin family member 4)
- YOD1 (YOD1 deubiquitinase)
- PPP3R1 (protein phosphatase 3 regulatory subunit B, alpha)
- TMEM209 (transmembrane protein 209)
- GFOD1 (Gfo/Idh/MocA-like oxidoreductase domain containing 1)
- SESN1 (sestrin 1)
- ZCCHC14 (zinc finger CCHC-type containing 14)
- RNF2 (ring finger protein 2)
- GLUL (glutamate-ammonia ligase)
- GET1 (guided entry of tail-anchored proteins factor 1)
- HDAC1 (histone deacetylase 1)
- NEMP1 (nuclear envelope integral membrane protein 1)
- AK4 (adenylate kinase 4)
- ZNF813 (zinc finger protein 813)
- DNAJB12 (DnaJ heat shock protein family (Hsp40) member B12)
- KCNJ14 (potassium inwardly rectifying channel subfamily J member 14)
- LIMD1 (LIM domain containing 1)
- SNTB1 (syntrophin beta 1)
- PTGFRN (prostaglandin F2 receptor inhibitor)
- RNF11 (ring finger protein 11)
- TMTC4 (transmembrane O-mannosyltransferase targeting cadherins 4)
- JARID2 (jumonji and AT-rich interaction domain containing 2)
- BRD8 (bromodomain containing 8)
- MAGI1 (membrane associated guanylate kinase, WW and PDZ domain containing 1)
- LBR (lamin B receptor)

Weak evidence from qRT-PCR, PMID 19296935 (2):
KHSRP, NFAT5

Weak evidence from qRT-PCR, PMID 19748357 (3):
- CD34 (CD34 molecule)
- E2F1 (E2F transcription factor 1)
- UBC (ubiquitin C)

Weak evidence from qRT-PCR, PMID 25617127 (1):
PTENP1

Weak evidence from qRT-PCR;Microarray, PMID 17686970 (1):
ZNF317

Weak evidence from qRT-PCR;Microarray, PMID 19748357 (10):
BCL2L12, CNDP2, E2F3, MBD6, MCM10, MCM4, PER2, RRM2, TOP1, UBD
